GEMIN4: innate immunity interactions
Curated in InnateDB. Organism: Homo sapiens.

- BMI1 interacts with GEMIN4 (physical association). coimmunoprecipitation, epithelial cell, prostate gland, PMID 24457600; affinity chromatography technology, PMID 24457600
- GEMIN4 interacts with NFKBIL1 (physical association). anti tag coimmunoprecipitation, epithelial cell, embryonic kidney cell line, PMID 17353931; affinity chromatography technology, epithelial cell, embryonic kidney cell line, PMID 17353931
- GEMIN4 physically interacts with Lgals3 (physical interaction). pull down, PMID 11522829
- GEMIN4 physically interacts with PIAS3 (physical interaction). two hybrid, PMID 12869526; two hybrid, PMID 21988832
- GEMIN4 physically interacts with SPRY1 (physical interaction). two hybrid, PMID 12869526; two hybrid, PMID 21988832
- LGALS1 interacts with GEMIN4 (physical association). two hybrid, PMID 11522829